iNF517: Cplx Carb
Organism: Lactococcus lactis subsp. cremoris MG1363
2 reactions and 2 genes.

1. Undecaprenyl-diphosphatase
   H2O + Undecaprenyl diphosphate -> H+ + Phosphate + Undecaprenyl phosphate  (cytosol)
   Rhea 17069, 17070; MetaNetX MNXR105042

2. UDP N acetylmuramoyl L alanyl D glutamate lysine synthetase alpha glutamate
   ATP + L-Lysine + UDP-N-acetylmuramoyl-L-alanyl-D-glutamate -> ADP + 2 H+ + Phosphate + UDP-N-acetylmuramoyl-L-alanyl-D-glutamyl-L-lysine  (cytosol)
   Genes: LLMG_RS07395 or LLMG_RS09965

Genes: LLMG_RS07395, LLMG_RS09965